S-Dihydroorotate (cpd00282) in ModelSEED biochemistry

formula C5H5N2O4, charge -1, mass 157.0; SMILES O=C1C[C@@H](C(=O)[O-])NC(=O)N1; InChIKey UFIVEPVSAGBUSI-REOHCLBHSA-M

Synonyms: (4S)-2,6-dioxohexahydropyrimidine-4-carboxylate; (S)-4,5-dihydroorotate; (S)-4,5-dihydroorotic acid; (S)-4-pyrimidinecarboxylic acid; (S)-di-H-orotate; (S)-dihydroorotate; (S)-hydroorotic acid; (S)-4,5-Dihydroorotate

KEGG C00337; MetaCyc DI-H-OROTATE; ChEBI 30864; BiGG dhor__S

Formed in:
- S-Dihydroorotate [inside] <=> S-Dihydroorotate [outside] (rxn09817)
- 2 H+ + Orotate + 2 e- <=> S-Dihydroorotate (rxn26411)
Consumed in:
- NADP + S-Dihydroorotate <=> NADPH + H+ + Orotate (rxn01359, EC 1.3.1.15)
- O2 + S-Dihydroorotate => H2O2 + Orotate (rxn01360, EC 1.3.3.1, 1.3.98.1)
- NAD + S-Dihydroorotate <=> NADH + H+ + Orotate (rxn01361, EC 1.3.1.14, 1.3.3.2)
- H2O + S-Dihydroorotate <=> H+ + N-Carbamoyl-L-aspartate (rxn01465, EC 3.5.2.3)
- S-Dihydroorotate + A <=> Orotate + AH2 (rxn06059, EC 1.3.99.11)
- S-Dihydroorotate + Ubiquinone-8 => Orotate + Ubiquinol-8 (rxn08335, EC 1.3.3.1, 1.3.5.2)
- S-Dihydroorotate + Menaquinone 8 <=> Orotate + Menaquinol 8 (rxn08336, EC 1.3.3.1)
- S-Dihydroorotate [inside] + Ubiquinone-6 [outside] => Orotate [inside] + Ubiquinol-6 [outside] (rxn09563)
- S-Dihydroorotate + coenzyme ferredoxin 420-2 (oxidized) <=> Orotate + coenzyme ferredoxin 420-2 (reduced) (rxn10489)
- S-Dihydroorotate + Menaquinone6 <=> Orotate + Menaquinol6 (rxn10793)
- S-Dihydroorotate [inside] + Ubiquinone-9 [outside] => Orotate [inside] + Ubiquinol-6 [outside] (rxn13075)
- Fumarate + S-Dihydroorotate => Succinate + Orotate (rxn13251, EC 1.3.98.1)
- S-Dihydroorotate + Menaquinone 7 <=> Orotate + mql7 (rxn13690, EC 1.3.99.11)
- S-Dihydroorotate + methylmenaquinone 7 <=> Orotate + methymenaquinol 7 (rxn13691, EC 1.3.99.11)
- S-Dihydroorotate + Q <=> Orotate + Ubiquinol-8 (rxn13824)
- S-Dihydroorotate + Chinone => Orotate + Quinol (rxn14299, EC 1.3.5.2)
- S-Dihydroorotate + ETR-Quinones <=> Orotate + ETR-Quinols (rxn19489, EC 1.3.5.2)
- S-Dihydroorotate + Ubiquinones <=> Orotate + Ubiquinols (rxn26412, EC 1.3.5.2)
- S-Dihydroorotate + Menaquinones <=> Orotate + Menaquinols (rxn26430, EC 1.3.5.2)
- S-Dihydroorotate + Vitamin K1 <=> Orotate + Phytonadiol (rxn36696, EC 1.3.5.2)
- S-Dihydroorotate + 2-Demethylmenaquinone 8 <=> Orotate + 2-Demethylmenaquinol 8 (rxn36697, EC 1.3.5.2)
- S-Dihydroorotate + Ubiquinone-9 => Orotate + ubiquinol(9) (rxn36698, EC 1.3.5.2)
- S-Dihydroorotate + Ubidecarenone => Orotate + ubiquinol(10) (rxn36699, EC 1.3.5.2)
- 2 H+ + S-Dihydroorotate + Plastoquinone A <=> Orotate + plastoquinol A (rxn37587, EC 1.3.5.2)
- S-Dihydroorotate + Ubiquinone-8 <=> Orotate + ubiquinol(8) (rxn37588, EC 1.3.5.2)
- S-Dihydroorotate + beta-Tocopherol <=> 2 H+ + Orotate + 2,3-Dimethyl-5-phytylquinol (rxn38869, EC 1.3.5.2)
- S-Dihydroorotate + coenzyme-Q7 => Orotate + ubiquinol(7) (rxn38870, EC 1.3.5.2)
- S-Dihydroorotate + delta-Tocopherol <=> 2 H+ + Orotate + 2-Methyl-6-phytylquinol (rxn38872, EC 1.3.5.2)
- S-Dihydroorotate + gamma-Tocopherol <=> 2 H+ + Orotate + 2,3-Dimethyl-5-phytylquinol (rxn38873, EC 1.3.5.2)
- S-Dihydroorotate + Ubiquinone-6 <=> Orotate + QH2 (rxn38874, EC 1.3.5.2)
- S-Dihydroorotate + p-Benzosemiquinone <=> H+ + Orotate + Quinol (rxn39000, EC 1.3.5.2)
- S-Dihydroorotate + C15602 <=> Orotate + p-Hydroquinone (rxn39312)
- S-Dihydroorotate + Sulfur-Acceptors <=> 2 H+ + Orotate + Donor-H2 (rxn49185)
- S-Dihydroorotate + a ubiquinone <=> Orotate + a ubiquinol (rxn49837)
- S-Dihydroorotate + a menaquinone <=> Orotate + a menaquinol (rxn49874)
- S-Dihydroorotate + a_quinone <=> Orotate + a quinol (rxn49931)
- S-Dihydroorotate [inside] + ETR-Quinones [outside] <=> Orotate [inside] + ETR-Quinols [outside] (rxn58413)
- S-Dihydroorotate [inside] + Ubiquinones [outside] <=> Orotate [inside] + Ubiquinols [outside] (rxn58551)
- S-Dihydroorotate [inside] + Menaquinones [outside] <=> Orotate [inside] + Menaquinols [outside] (rxn58668)